Organism: Guillardia theta (Cryptophyte) (Cryptomonas phi)

Sub-pathway: L-isoleucine from 2-oxobutanoate
Step 1 of 4: Acetolactate synthase large subunit, gene ilvB, UniProt O78518, EC 2.2.1.6
  2 pyruvate + H(+) = (2S)-2-acetolactate + CO2 [RHEA:25249]
  Cofactors: Mg(2+), thiamine diphosphate
  Location: Plastid, chloroplast
Step 1 of 4: Acetolactate synthase small subunit, gene ilvH, UniProt O78451, EC 2.2.1.6
  2 pyruvate + H(+) = (2S)-2-acetolactate + CO2 [RHEA:25249]
  Location: Plastid, chloroplast

Pathway: L-isoleucine biosynthesis (amino-acid biosynthesis) in Guillardia theta (Cryptophyte) (Cryptomonas phi).
